A human disease entry

Drugs
- Triamcinolone acetonide
- Dexamethasone
- Dexamethasone sodium phosphate
- Hydrocortisone
- Hydrocortisone sodium succinate
- Prednisolone
- Prednisolone sodium phosphate
- Prednisone
- Methylprednisolone
- Methylprednisolone sodium succinate
- Methylprednisolone acetate
- Cortisone acetate
- Rituximab

This disease is Pemphigus.
KEGG disease H01648
Category: Immune system disease; Skin disease

Pemphigus is an autoimmune blistering disease of the skin and mucous membranes characterized by circulating autoantibodies that target desmosomal components as well as other epithelial antigens and impair keratinocytes adhesion with subsequent acantholysis. Although the precise pathomechanisms of pemphigus have not yet been fully elucidated, recent studies have shown that desmosome disassembling involves not only the direct inhibition of desmosome formation caused by IgGs, but also desmosome remodeling. Pemphigus can be divided into non-inflammatory types, which are the major and common types, and inflammatory types, which are much less common and include necrolytic (apoptotic) type. Non-inflammatory pemphigus includes two types: pemphigus vulgaris (PV) and pemphigus foliaceus (PF). The former is caused by autoantibodies to desmoglein (Dsg) 3 only or to both Dsg1 and Dsg3 and generates clinically multiple flaccid blisters and erosions due to acantholysis at the lower, typically along the suprabasal, layers in the epidermis and mucous membranes. The latter is caused by autoantibodies to Dsg1 and clinically characterized by very fragile superficial blisters and large leafy scales due to acantholysis at the granular cell layer in the epidermis, but not observed in the mucous membranes. Inflammatory types of pemphigus include pemphigus herpetiformis (PH), pemphigus vegetans (PVeg) and the so-called paraneoplastic pemphigus (PP). Because pemphigus is an autoimmune disease, the most common treatment is the administration of oral steroids to inhibit antibody production, combined with the use of topical agents to prevent infection, protect the eroded areas and promote epithelialization. Other concomitant therapy can include the use of immunosuppressants, plasma exchange, and the administration of high-dose intravenous immunoglobulin (IVIG).

Classification
- Human diseases in ICD-11 classification > 14 Diseases of the skin > Inflammatory dermatoses > Immunobullous diseases of the skin > EB40  Pemphigus

Comment
- Autoantigen:
- DSG1 [HSA:1828] [KO:K07596]
- DSG3 [HSA:1830] [KO:K07598]

Cross-references
- ICD-11: EB40
- MeSH: D010392

References
- Kitajima Y. 150(th) anniversary series: Desmosomes and autoimmune disease, perspective of dynamic desmosome remodeling and its impairments in pemphigus. Cell Commun Adhes 21:269-80 (2014) doi:10.3109/15419061.2014.943397
- Amagai M et al. Japanese guidelines for the management of pemphigus. J Dermatol 41:471-86 (2014) doi:10.1111/1346-8138.12486
- Celentano A and Cirillo N. Desmosomes in disease: a guide for clinicians. Oral Dis 23:157-167 (2017) doi:10.1111/odi.12527
- Hooten J et al. Updates on the management of autoimmune blistering diseases. Skin Therapy Lett 19:1-6 (2014) PMID:25405675 [drug]
